BioModels BIOMD0000000596: Philipson2015 - Innate immune response modulated by NLRX1

Organism: Helicobacter pylori; Mus musculus
Publication: PMID 26367386
Annotated as: DOID:3686, GO:0044403, GO:0045087, GO:0009617

Compartments: default (size 1) NCIT:C26055

Species
- HP: simple molecule; initial 4.4; NCIT:C14289
- NLRX1: unknown; initial 0.9; UniProt Q86UT6 NLRX1
- CytoL: unknown; initial 1; NCIT:C20464
- MyD88: unknown; initial 0.9; UniProt Q99836 MYD88
- TRAF6: unknown; initial 0.9; UniProt Q9Y4K3 TRAF6
- NFkB: unknown; initial 0.9; NCIT:C17380
- IFN: initial 1; NCIT:C20493
- NOD1: initial 0.9; UniProt Q9Y239 NOD1
- RIG: initial 0.9
- MAVS: initial 0.6
- IRF: initial 1; UniProt Q14653 IRF3; UniProt Q92985 IRF7
- TFa: initial 1; NCIT:C17207
- CytoE: initial 1
- TFi: initial 1; NCIT:C17207
- X: initial 1

Reactions
1. MyD88_a_HP: (nothing) => MyD88
   modifier: HP (raises the rate)
   rate = default * CWP_hill_1(n, HP, shalve, vmax)
   with shalve = 0.00167454, vmax = 0.00211822
2. MyD88_d: MyD88 => (nothing)
   modifier: MyD88
   rate = default * k1 * MyD88
   with k1 = 0.00123453
3. TRAF_d: TRAF6 => (nothing)
   modifier: TRAF6
   rate = default * k1 * TRAF6
   with k1 = 0.0103771
4. NFkB_a1: (nothing) => NFkB
   modifiers: NLRX1 (lowers the rate), TRAF6 (raises the rate)
   rate = default * CWP_Hill_Inhibitor_1(ka, ki, n, NLRX1, TRAF6)
   with ka = 1.16764, ki = 0.0477912
5. NFkB_d: NFkB => (nothing)
   modifier: NFkB
   rate = default * k1 * NFkB
   with k1 = 0.0750704
6. CytoL_a: (nothing) => CytoL
   modifier: NFkB (raises the rate)
   rate = default * CWP_hill_2(n, NFkB, shalve, vmax)
   with shalve = 0.00405, vmax = 0.096005
7. CytoL_d: CytoL => (nothing)
   modifier: CytoL
   rate = default * k1 * CytoL
   with k1 = 0.00608
8. NLRX1_d: NLRX1 => (nothing)
   modifier: NLRX1
   rate = default * k1 * NLRX1
   with k1 = 0.00593
9. MyD88_a: (nothing) => MyD88
   modifier: CytoL (raises the rate)
   rate = default * CWP_hill_3(n, CytoL, shalve, vmax)
   with shalve = 0.00154977, vmax = 0.00283798
10. HP_a: (nothing) => HP
   modifier: HP
   rate = default * CWP_Logistic_1(k, r, HP)
   with k = 6.47754, r = 0.0231262
11. HP_CytoL: HP => (nothing)
   modifier: CytoL (raises the rate)
   rate = default * _1_2_MA_1(k, CytoL)
   with k = 0.00457697
12. NLRX1_TF: (nothing) => NLRX1
   modifiers: TFi (lowers the rate), TFa (raises the rate)
   rate = default * CWP_Hill_Inhibitor_2(TFa, TFi, ka, ki, n)
   with ka = 0.42313, ki = 0.008882
13. NFkB_a2: (nothing) => NFkB
   modifier: NOD1 (raises the rate)
   rate = default * CWP_hill_4(NOD1, n, shalve, vmax)
   with shalve = 1.88462, vmax = 0.634738
14. RIG_a_HP: (nothing) => RIG
   modifier: HP (raises the rate)
   rate = default * CWP_hill_1(n, HP, shalve, vmax)
   with shalve = 0.0014314, vmax = 0.0118174
15. RIG_d: RIG => (nothing)
   modifier: RIG
   rate = default * k1 * RIG
   with k1 = 0.00103772
16. MAVS_a: (nothing) => MAVS
   modifiers: NLRX1 (lowers the rate), RIG (raises the rate)
   rate = default * CWP_Hill_Inhibitor_3(RIG, ka, ki, n, NLRX1)
   with ka = 0.00747772, ki = 0.0334969
17. MAVS_d: MAVS => (nothing)
   modifier: MAVS
   rate = default * k1 * MAVS
   with k1 = 0.001592
18. IRF_a1: (nothing) => IRF
   modifier: MAVS (raises the rate)
   rate = default * CWP_hill_5(MAVS, n, shalve, vmax)
   with shalve = 1.44358, vmax = 0.0062174
19. IRF_a2: (nothing) => IRF
   modifier: NOD1 (raises the rate)
   rate = default * CWP_hill_4(NOD1, n, shalve, vmax)
   with shalve = 9.6499, vmax = 0.0980063
20. IRF_a3: (nothing) => IRF
   modifier: IFN (raises the rate)
   rate = default * CWP_hill_6(IFN, n, shalve, vmax)
   with shalve = 44.7674, vmax = 0.301374
21. IRF_d: IRF => (nothing)
   modifier: IRF
   rate = default * k1 * IRF
   with k1 = 0.00478922
22. IFN_a: (nothing) => IFN
   modifier: IRF (raises the rate)
   rate = default * CWP_hill_7(IRF, n, shalve, vmax)
   with shalve = 49.9288, vmax = 0.489838
23. IFN_d: IFN => (nothing)
   modifier: IFN
   rate = default * k1 * IFN
   with k1 = 0.00523856
24. NOD_a: (nothing) => NOD1
   modifier: HP (raises the rate)
   rate = default * CWP_hill_1(n, HP, shalve, vmax)
   with shalve = 0.00178531, vmax = 0.0066234
25. NOD_d: NOD1 => (nothing)
   modifier: NOD1
   rate = default * k1 * NOD1
   with k1 = 0.00122637
26. HP_IFN: HP => (nothing)
   modifier: IFN (raises the rate)
   rate = default * _1_2_MA_2(IFN, k)
   with k = 1e-05
27. TRAF_a: (nothing) => TRAF6
   modifiers: X (lowers the rate), MyD88 (raises the rate)
   rate = default * CWP_Hill_Inhibitor_4(X, ka, ki, n, MyD88)
   with ka = 0.739178, ki = 0.0881285
28. TFa_a: (nothing) => TFa
   modifier: CytoL (raises the rate)
   rate = default * CWP_hill_3(n, CytoL, shalve, vmax)
   with shalve = 0.798454, vmax = 0.0205163
29. TFa_d: TFa => (nothing)
   modifier: TFa
   rate = default * k1 * TFa
   with k1 = 0.00830409
30. TFi_a: (nothing) => TFi
   modifier: CytoE (raises the rate)
   rate = default * CWP_hill_8(CytoE, n, shalve, vmax)
   with shalve = 3.08354, vmax = 0.0902778
31. TFi_d: TFi => (nothing)
   modifier: TFi
   rate = default * k1 * TFi
   with k1 = 0.032462
32. CytoE_a: (nothing) => CytoE
   modifiers: X (lowers the rate), NFkB (raises the rate)
   rate = default * CWP_Hill_Inhibitor_5(X, ka, ki, n, NFkB)
   with ka = 12.2028, ki = 0.0480683
33. CytoE_d: CytoE => (nothing)
   modifier: CytoE
   rate = default * k1 * CytoE
   with k1 = 0.0367629
34. X_a: (nothing) => X
   modifier: NFkB (raises the rate)
   rate = default * CWP_hill_2(n, NFkB, shalve, vmax)
   with shalve = 0.003976, vmax = 0.0463933
35. X_d: X => (nothing)
   modifier: X
   rate = default * k1 * X
   with k1 = 0.00222793
36. HP_CytoE: HP => (nothing)
   modifier: CytoE (raises the rate)
   rate = default * _1_2_MA_3(CytoE, k)
   with k = 0.00015

Functions
- CWP_Logistic_1(k, r, s18) = r * s18 * (1 - s18 / k)
- _1_2_MA_1(k, s34) = k * s34 / 2
- CWP_Hill_Inhibitor_2(TFa, TFi, ka, ki, n) = ka * TFa * 1 / (1 + (TFi / ki)^n)
- CWP_hill_4(NOD1, n, shalve, vmax) = vmax * NOD1^n / (shalve^n + NOD1^n)
- CWP_Hill_Inhibitor_3(RIG, ka, ki, n, s49) = ka * RIG * 1 / (1 + (s49 / ki)^n)
- CWP_hill_5(MAVS, n, shalve, vmax) = vmax * MAVS^n / (shalve^n + MAVS^n)
- CWP_hill_6(IFN, n, shalve, vmax) = vmax * IFN^n / (shalve^n + IFN^n)
- CWP_hill_7(IRF, n, shalve, vmax) = vmax * IRF^n / (shalve^n + IRF^n)
- _1_2_MA_2(IFN, k) = k * IFN / 2
- CWP_Hill_Inhibitor_1(ka, ki, n, s49, s7) = ka * s7 * 1 / (1 + (s49 / ki)^n)
- CWP_hill_1(n, s18, shalve, vmax) = vmax * s18^n / (shalve^n + s18^n)
- CWP_hill_2(n, s4, shalve, vmax) = vmax * s4^n / (shalve^n + s4^n)
- CWP_hill_3(n, s34, shalve, vmax) = vmax * s34^n / (shalve^n + s34^n)
- CWP_Hill_Inhibitor_4(X, ka, ki, n, s51) = ka * s51 * 1 / (1 + (X / ki)^n)
- CWP_hill_8(CytoE, n, shalve, vmax) = vmax * CytoE^n / (shalve^n + CytoE^n)
- CWP_Hill_Inhibitor_5(X, ka, ki, n, s4) = ka * s4 * 1 / (1 + (X / ki)^n)
- _1_2_MA_3(CytoE, k) = k * CytoE / 2

Parameters
n = 1 1